Text mining of the figure suggests these Homo sapiens genes: ST3GAL4, CD40, ARHGEF7, ASCC1, H3P40, RELA, SYT1, GORASP1, WNK1, NFKBIA

Caption: Putative model to elucidate the role of H2S in NF-ĸB signaling pathway regulation in the skin wound of diabetic rats. In diabetic wounds, various factors trigger NF-κB pathway activation, resulting in a cascade of events including IκBα phosphorylation, ubiquitination, and degradation, followed by the translocation of free NF-κB dimers into the nucleus. Hypothetically, H2S exerts anti-inflammatory effects by inhibiting NF-κB signaling pathway activation in diabetic wounds
Paper: Hydrogen sulfide as a therapeutic agent for diabetic wounds: effects on inflammation and fibroblast pyroptosis. Fusheng Zhao, et al. Front Immunol. 2025;16(NA). PMC12420200, F9
Pathway figure: Putative model to elucidate the role of H2S in NF-ĸB signaling pathway regulation in the skin wound of diabetic rats
